iZ_1308: Glycolysis/Gluconeogenesis
Organism: Escherichia coli O157:H7 str. EDL933
22 reactions and 32 genes.

- D-Glycerate 2-phosphate <=> H2O + Phosphoenolpyruvate in the cytosol. Enolase (EC 4.2.1.11), encoded by eno [Z4094].
- ADP + H+ + Phosphoenolpyruvate => ATP + Pyruvate in the cytosol. Pyruvate kinase (EC 2.7.1.40), encoded by pykA [Z2906] or pykF [Z2704].
- CoA + NAD+ + Pyruvate => Acetyl-CoA + CO2 + NADH in the cytosol. Pyruvate dehydrogenase (EC 1.8.1.4, 1.2.1.51, 1.2.4.1, 2.3.1.12), encoded by aceE [Z0124] and aceF [Z0125] and lpdA [Z0126].
- ATP + H2O + Pyruvate => AMP + 2 H+ + Phosphoenolpyruvate + Phosphate in the cytosol. Phosphoenolpyruvate synthase (EC 2.7.9.2), encoded by ppsA [Z2731].
- D-Glucose 1-phosphate + H2O => D-Glucose + Phosphate in the periplasm. Glucose-1-phosphatase (EC 3.1.3.10), encoded by agp [Z1421].
- D-Glycerate 2-phosphate <=> 3-Phospho-D-glycerate in the cytosol. Phosphoglycerate mutase (EC 5.4.2.1, 5.4.2.11, 5.4.2.12), encoded by yibO [Z5039] or gpmB [Z5997] or gpmA [Z0925].
- 3-Phospho-D-glycerate + ATP <=> 3-Phospho-D-glyceroyl phosphate + ADP in the cytosol. Phosphoglycerate kinase (EC 2.7.2.3), encoded by pgk [Z4265].
- Glyceraldehyde 3-phosphate + NAD+ + Phosphate <=> 3-Phospho-D-glyceroyl phosphate + H+ + NADH in the cytosol. Glyceraldehyde-3-phosphate dehydrogenase (EC 1.2.1.12, 1.2.1.59), encoded by gapA [Z2818].
- D-Fructose 6-phosphate <=> Dihydroxyacetone + Glyceraldehyde 3-phosphate in the cytosol. Fructose 6-phosphate aldolase (EC 4.1.2), encoded by mipB [Z1048] or talC [Z5501].
- D-Fructose 1,6-bisphosphate <=> Dihydroxyacetone phosphate + Glyceraldehyde 3-phosphate in the cytosol. Fructose-bisphosphate aldolase (EC 4.1.2.13), encoded by Z3260 or Z2811 or fba [Z4263].
- Dihydroxyacetone phosphate <=> Glyceraldehyde 3-phosphate in the cytosol. Triose-phosphate isomerase (EC 5.3.1.1), encoded by tpiA [Z5464].
- D-Fructose 1,6-bisphosphate + H2O => D-Fructose 6-phosphate + Phosphate in the cytosol. Fructose-bisphosphatase (EC 3.1.3.11), encoded by glpX [Z5470] or fbp [Z5842] or yggF [Z4275].
- ATP + D-Fructose 6-phosphate => ADP + D-Fructose 1,6-bisphosphate + H+ in the cytosol. Phosphofructokinase (EC 2.7.1.11), encoded by pfkA [Z5460] or pfkB [Z2752].
- D-Glucose 6-phosphate <=> D-Fructose 6-phosphate in the cytosol. Glucose-6-phosphate isomerase (EC 5.3.1.9), encoded by pgi [Z5623].
- Glycogen => Branching glycogen in the cytosol. 1,4-alpha-glucan branching enzyme (glycogen -> bglycogen) (EC 2.4.1.18), encoded by glgB [Z4796].
- Branching glycogen + Phosphate => D-Glucose 1-phosphate in the cytosol. Glycogen phosphorylase (EC 2.4.1.1), encoded by malP [Z4772].
- ATP + D-Glucose 1-phosphate + H+ => ADPglucose + Diphosphate in the cytosol. Glucose-1-phosphate adenylyltransferase (EC 2.7.7.27), encoded by glgC [Z4792].
- ADPglucose => ADP + Glycogen + H+ in the cytosol. Glycogen synthase (ADPGlc) (EC 2.4.1.21), encoded by glgA [Z4791].
- Glycogen + Phosphate => D-Glucose 1-phosphate in the cytosol. Glycogen phosphorylase, encoded by malP [Z4772].
- Branching glycogen => Glycogen in the cytosol. Glycogen debranching enzyme (bglycogen -> glycogen) (EC 2.4.1.18), encoded by glgX [Z4794].
- D-Glucose 6-phosphate + H2O => D-Glucose + Phosphate in the cytosol. Glucose-6-phosphate phosphatase (EC 3.1.3.9, 3.1.3.58), encoded by Z1044.
- ATP + D-Glucose => ADP + D-Glucose 6-phosphate + H+ in the cytosol. Hexokinase (D-glucose:ATP) (EC 2.7.1.1, 2.7.1.2), encoded by glk [Z3654].